Pathway figure: Intermittent fasting could ameliorate cognitive function against distress by regulation of inflammatory response pathway
Paper: Intermittent fasting could ameliorate cognitive function against distress by regulation of inflammatory response pathway. Marjan Shojaie, et al. J Adv Res. 2017 Nov;8(6):697-701. PMC5608558, F30
